MNXR118712: oleoyl-CoA 12-hydroxylase

Reaction: (9Z)-octadecenoyl-CoA (MNXM1364155) + 2 a reduced b-type cytochrome (MNXM726611) + O2 (MNXM735438) = (12R)-hydroxy-(9Z)-octadecenoyl-CoA (MNXM147608) + 2 an oxidized b-type cytochrome (MNXM726594) + H2O (WATER)
Not balanced or not checked.
Compounds:
- (9Z)-octadecenoyl-CoA (MNXM1364155; chebi:57387), C39H64N7O17P3S, charge -4, SMILES CCCCCCCC/C=C\CCCCCCCC(=O)SCCNC(=O)CCNC(=O)[C@H](O)C(C)(C)COP(=O)([O-])OP(=O)([O-])OC[C@H]1O[C@@H](N2C=NC3=C2N=CN=C3N)[C@H](O)[C@@H]1OP(=O)([O-])[O-]
- a reduced b-type cytochrome (MNXM726611; metacycM:Cytochromes-B-Reduced), C34H30FeN4O4*, charge -2, SMILES [*][Fe-2]123N4C5=CC6=[N+]1C(=CC1=C(C=C)C(C)=C(C=C7C(C)=C(CCC(=O)[O-])C(=[N+]72)C=C4C(CCC(=O)[O-])=C5C)N13)C(C)=C6C=C
- O2 (MNXM735438; chebi:15379), O2, charge 0, SMILES O=O
- (12R)-hydroxy-(9Z)-octadecenoyl-CoA (MNXM147608; chebi:139559), C39H64N7O18P3S, charge -4, SMILES CCCCCC[C@@H](O)C/C=C\CCCCCCCC(=O)SCCNC(=O)CCNC(=O)[C@H](O)C(C)(C)COP(=O)([O-])OP(=O)([O-])OC[C@H]1O[C@@H](N2C=NC3=C2N=CN=C3N)[C@H](O)[C@@H]1OP(=O)([O-])[O-]
- an oxidized b-type cytochrome (MNXM726594; metacycM:Cytochromes-B-Oxidized), C34H30FeN4O4*, charge -1, SMILES [*][Fe-]123N4C5=CC6=[N+]1C(=CC1=C(C=C)C(C)=C(C=C7C(C)=C(CCC(=O)[O-])C(=[N+]72)C=C4C(CCC(=O)[O-])=C5C)N13)C(C)=C6C=C
- H2O (WATER; mnx:WATER), H2O, charge 0, SMILES [H]O[H]
EC numbers: 1.14.18.4 (phosphatidylcholine 12-monooxygenase)

The same reaction in each source database:
- MetaCyc RXN-14487 (oleoyl-CoA 12-hydroxylase): oleoyl-CoA + 2 a ferrocytochrome b5 + dioxygen + 2 H+ => ricinoleoyl-CoA + 2 a ferricytochrome b5 + H2O
